Cbwd1: innate immunity interactions
Curated in InnateDB. Organism: Mus musculus.

- Cbwd1 interacts with Irf8 (physical association; Cbwd1 dna). chromatin immunoprecipitation array, macrophage, ascites, PMID 21731497
- Cbwd1 physically interacts with Stat3 (physical interaction; Cbwd1 dna). chromatin immunoprecipitation assays, fibroblast, embryonic fibroblast cell line, PMID 18065416
- Eed interacts with Cbwd1 (physical association). coimmunoprecipitation, stem cell, embryo, PMID 24457600; affinity chromatography technology, PMID 24457600